Caption: Simplified acetone-butanol-ethanol metabolic pathway in solventogenic clostridia. Some strains harbor a secondary alcohol dehydrogenase (s-adh) that enables the formation of isopropanol. In C. acetobutylicum, the acidogenic phase and solventogenic phase succeed each other during the fermentation. During exponential growth, the substrate is metabolized to form lactate, acetate, and butyrate during the acid phase. At stationary phase, the acids are reassimilated, and the culture produces ethanol, acetone (or isopropanol), and butanol. However, in other solventogenic species (C. beijerinckii for example), acidogenic and solventogenic phase occur concomitantly and solvent production starts during the exponential phase. The enzymes involved in the metabolic pathway are in grey boxes: pta, phosphotransacetylase; ack, acetate kinase; thl, thiolase; hbd, 3-hydroxybutyryl-CoA-dehydrogenase; crt, crotonase; bcd, butyryl-CoA-dehydrogenase; ctfA/B, CoA-transferase; buk, butyrate kinase; ptb, phosphotransbutyrylase; adh, aldehyde/alcohol dehydrogenase; edh, ethanol dehydrogenase; adc, acetoacetate decarboxylase; s-adh, secondary alcohol dehydrogenase; ald, butyraldehyde dehydrogenase; bdh, butanol dehydrogenase and -P stands for phosphate. As indicated by its title, this figure represents a simplified ABE pathway; indeed, studies have shown a diversity in the structure and number of enzymes involved depending on the solventogenic species
Paper: Sporulation in solventogenic and acetogenic clostridia. Mamou Diallo, et al. Appl Microbiol Biotechnol. 2021;105(9):3533-3557. PMC8102284, F6
Pathway figure: Sporulation in solventogenic and acetogenic clostridia
